Anastrozole
Danio rerio, Comparative Toxicogenomics Database, MeSH D000077384

Effects on cell and tissue processes:
- Anastrozole affects liver development, in Liver (PMID 30641053)
- Estradiol inhibits the reaction [Anastrozole affects liver development], in Liver (PMID 30641053)
